Automatic matches of the figure's words to Homo sapiens gene names (unchecked): NFYC, HSP90AA1, RAC1, MAP2K1, CDKN1B, CCND2
Automatic matches of the figure's words to Mus musculus gene names (unchecked): Nfyc, Hsp90aa1, Rac1, Map2k1, Cdkn1b, gs, Gs, Ccnd2

Caption: MiRNA and host targets are involved in common pathways. (A) NFYC-hsa-miR-30c-5p circuit in the PI3K-AKT signaling pathway. The PI3K-AKT signaling pathway is responsible for regulating the cell cycle and thus leads to different downstream responses, including metabolism, protein synthesis, glycolysis, apoptosis, and cell cycle progression among others. NFYC activates transcription of both CCND2 and CDKN1B, promoting G1/S transition. hsa-miR-30c-5p antagonizes NFYC by targeting HSP90AA1 and RAC1, thus leading to the repression of AKT, which results in the promotion of FOXO, which then represses CCND2, thus preventing G1 progression. In addition, AKT also represses CDKN1B, thus the repression of AKT promotes CDKN1B, once again, preventing G1 transition (). (B) NFYC-hsa-miR-30c-5p circuit in the focal adhesion pathway. NFYC activates transcription of CCND2, which promotes cell proliferation in the focal adhesion pathway. hsa-miR30c-5p antagonizes its host by targeting MAP2K1 and RAC1, which transcribe proteins found upstream of CCND2 in the focal adhesion pathway.
Paper: Assessing the functional association of intronic miRNAs with their host genes. Avital Steiman-Shimony, et al. RNA. 2018 Aug;24(8):991-1004. PMC6049507, F7
Pathway figure: MiRNA and host targets are involved in common pathways
